A compound

Properties
- Formula: C6H14NO8P
- Exact mass: 259.0457
- Mol weight: 259.15

Reactions
- 1-Acyl-sn-glycero-3-phosphoserine + H2O <=> this compound + Fatty acid (R12537, EC 3.1.1.111)

This compound is Glycerophosphoserine.
KEGG compound C22237

Cross-references
- CAS: 26289-09-8
- PubChem: 405226428
